Organism: Homo sapiens
Type: enzyme
EC: 3.2.1.52
Location: Lysosome
General function: Involved in beta-N-acetylhexosaminidase activity
Specific function: Responsible for the degradation of GM2 gangliosides, and a variety of other molecules containing terminal N-acetyl hexosamines, in the brain and other tissues.
Domains: Glyco_hydro_20 (PF00728), Glyco_hydro_20b (PF02838)

Reactions:
reaction R07809 (experimental data)

Pathways:
Amino sugar and nucleotide sugar metabolism (map00520); Glycosaminoglycan degradation (map00531); Glycosphingolipid biosynthesis - ganglio series (map00604); Glycosphingolipid biosynthesis - globo and isoglobo series (map00603); Lysosome (map04142); Other glycan degradation (map00511)

Associated metabolites:
LacCer(d18:1/12:0); LacCer(d18:1/24:1(15Z)); LacCer(d18:1/26:1(17Z)); LacCer(d18:1/26:0); LacCer(d18:1/25:0); N-Acetyl-D-glucosamine; Water; Chitobiose; Ganglioside GM3 (d18:1/12:0); Ganglioside GM3 (d18:1/9Z-18:1); Ganglioside GM3 (d18:1/16:0); Ganglioside GM3 (d18:1/18:0); Ganglioside GM3 (d18:1/20:0); Ganglioside GM3 (d18:1/22:0); Ganglioside GM3 (d18:1/24:1(15Z)); Ganglioside GM3 (d18:1/26:1(17Z))); Ganglioside GM3 (d18:1/26:0); Ganglioside GM3 (d18:1/24:0); Ganglioside GM3 (d18:1/25:0); Trihexosylceramide (d18:1/12:0); Trihexosylceramide (d18:1/9Z-18:1); Trihexosylceramide (d18:1/16:0); Trihexosylceramide (d18:1/18:0); Trihexosylceramide (d18:1/20:0); Trihexosylceramide (d18:1/22:0); Trihexosylceramide (d18:1/24:1(15Z)); Trihexosylceramide (d18:1/26:1(17Z)); Trihexosylceramide (d18:1/24:0); Trihexosylceramide (d18:1/25:0); Ganglioside GA2 (d18:1/12:0); Ganglioside GA2 (d18:1/9Z-18:1); Ganglioside GA2 (d18:1/16:0); Ganglioside GA2 (d18:1/18:0); Ganglioside GA2 (d18:1/20:0); Ganglioside GA2 (d18:1/22:0); Ganglioside GA2 (d18:1/24:1(15Z)); Ganglioside GA2 (d18:1/26:1(17Z)); Ganglioside GA2 (d18:1/26:0); Ganglioside GA2 (d18:1/24:0); Ganglioside GA2 (d18:1/25:0); Ganglioside GM2 (d18:1/12:0); Ganglioside GM2 (d18:1/9Z-18:1); Ganglioside GM2 (d18:1/16:0); Ganglioside GM2 (d18:1/18:0); Ganglioside GM2 (d18:1/22:0); Ganglioside GM2 (d18:1/24:1(15Z)); Ganglioside GM2 (d18:1/26:1(17Z)); Ganglioside GM2 (d18:1/26:0); Ganglioside GM2 (d18:1/24:0); Ganglioside GM2 (d18:1/25:0); Tetrahexosylceramide (d18:1/12:0); LacCer(d18:1/16:0); LacCer(d18:1/18:0); LacCer(d18:1/22:0); LacCer(d18:1/24:0); N-Acetyl-b-D-galactosamine; Ganglioside GM2; Ganglioside GM3

Gene Ontology:
Biological process: carbohydrate metabolic process; cell death; myelination; phospholipid metabolic process; hyaluronan catabolic process; locomotory behavior; neuromuscular process controlling balance; keratan sulfate catabolic process; sensory perception of sound; regulation of cell shape; cellular protein metabolic process; glycosphingolipid metabolic process; chondroitin sulfate catabolic process; lysosome organization; cellular calcium ion homeostasis; lipid storage; penetration of zona pellucida; N-acetylglucosamine metabolic process; astrocyte cell migration; ganglioside catabolic process; male courtship behavior; positive regulation of transcription from RNA polymerase II promoter; skeletal system development; oligosaccharide catabolic process; oogenesis; phospholipid biosynthetic process
Cellular component: membrane; acrosomal vesicle; lysosomal lumen
Function: cation binding; hydrolase activity, acting on glycosyl bonds; ion binding; binding; catalytic activity; hydrolase activity; hydrolase activity, hydrolyzing o-glycosyl compounds; hexosaminidase activity; beta-n-acetylhexosaminidase activity
Molecular function: beta-N-acetylhexosaminidase activity; cation binding; beta-N-acetylglucosaminidase activity; protein homodimerization activity; protein heterodimerization activity
Process: carbohydrate metabolic process; primary metabolic process; metabolic process

References:
PMID 19159218, PMID 15489334, PMID 12754519, PMID 3013851, PMID 2977375, PMID 2964638, PMID 2971039, PMID 2147427, PMID 2966076, PMID 2139028, PMID 2525487, PMID 2965147, PMID 2579389, PMID 2971395, PMID 11447134, PMID 8673609, PMID 12662933, PMID 12706724, PMID 1825792, PMID 1720305, PMID 1531140, PMID 8357844, PMID 7626071, PMID 7557963, PMID 7633435, PMID 8950198, PMID 9401004, PMID 9856491, PMID 9694901

Protein: Beta-hexosaminidase subunit beta (gene HEXB, UniProt P07686, HMDBP00871); also called Beta-N-acetylhexosaminidase subunit beta, Beta-hexosaminidase subunit beta chain A, Beta-hexosaminidase subunit beta chain B, Cervical cancer proto-oncogene 7 protein, HCC-7, Hexosaminidase subunit B, N-acetyl-beta-glucosaminidase subunit beta